Candidate Homo sapiens genes, from OCR of the figure and alias matching: CHEK2, MDM2, ATR, CDKN2A, CHEK1, ATM, TP53

Caption: Many age-promoting stimuli can lead to activation of p53 pathway through ATM/ATR-dependent DDR pathway or a DNA damage independent ARF-HDM2 pathway. ATM and/or ATR, together with CHK1 and/or CHK2, facilitate activation of p53 in response to DNA damage. In addition, p53 activation can also be induced by ARF in response to oncogene activation, PcG loss or other unknown mechanisms. ARF inhibits HDM2 (MDM2 in mice) and stabilizes p53 expression. Among a suite of p53 targets, p21CIP is activated and causes a transient cell cycle arrest. Apoptosis and senescence can also be triggered through other p53 downstream pathways. Both apoptosis and cellular senescence lead to ageing at the organism level, while transient arrest and DNA repair could restore normal homeostasis and delay ageing.
Paper: Tumor Suppressor Mechanisms in Immune Ageing. Yan Liu, et al. Curr Opin Immunol. ;21(4):431-439. PMC2725203, Figure 2
Pathway figure: Tumor Suppressor Mechanisms in Immune Ageing
